PLEKHA8 (pleckstrin homology domain containing, family A (phosphoinositide binding specific) member 8)
Signalling relations curated in SPIKE. Organism: Homo sapiens.

Interacts with: ARF1 (IP) [PMID 16189514]